Complex: Cysteinyl leukotriene receptor 1
Species: Homo sapiens
Database: CORUM
Description: The monomeric recombinant CysLT1 receptor had a molecular weight of approximately 42 kD, but much larger amounts of dimerized and oligomerized receptors were observed even in the presence of the denaturing gel detergents (PMID: 11208650).
Synonyms: CYSLTR1 homomer
Functions: G protein-coupled receptor signaling pathway
Disease: The cysteinyl leukotrienes (CysLTs) are important mediators of human asthma. Pharmacologic and clinical studies show that the CysLTs exert most of their bronchoconstrictive and proinflammatory effects through activation of a putative, 7-transmembrane domain, G-protein-coupled receptor, the CysLT1 receptor (PMID: 11208650).
Drugs: The CysLT1R is a validated target for treatment of pulmonary diseases and several selective antagonists for this receptor, including montelukast, zafirlukast and pranlukast, have shown effective in the management of asthma (PMID: 32330496).
Cell line: lung
Purification: immunohistochemistry
Reference: PMID 11208650

Subunits (1):
- CYSLTR1 (cysteinyl leukotriene receptor 1): Cysteinyl leukotriene receptor 1
